Drug: Patritumab deruxtecan (USAN/INN)
KEGG drug D12184
Also called: Patritumab deruxtecan (genetical recombination) (JAN)

## Properties
* Formula: C6542H10072N1740O2038S40. (C52H56FN9O13)n
* Type: Antibody-drug conjugate

## Efficacy
* Antineoplasitc

## Targets
* ERBB3 (HER3)
* TOP1

## Pathways of the targets
* MAPK signaling pathway (hsa04010)
* ErbB signaling pathway (hsa04012)
* PI3K-Akt signaling pathway (hsa04151)

## Classification
* Anatomical Therapeutic Chemical (ATC) classification > L ANTINEOPLASTIC AND IMMUNOMODULATING AGENTS > L01 ANTINEOPLASTIC AGENTS > L01F MONOCLONAL ANTIBODIES AND ANTIBODY DRUG CONJUGATES > L01FX Other monoclonal antibodies and antibody drug conjugates > L01FX36 Patritumab deruxtecan
* Target-based classification of drugs > Protein kinases > Receptor tyrosine kinases (RTK) > EGFR family > ERBB3 (HER3)
* Target-based classification of drugs > Enzymes > Isomerases (EC5) > DNA topoisomerase > TOP1

## Comment
* ATC code: L01FX36

## Cross-references
* CAS: 2227102-46-5
* PubChem: 497620597
